Organism: Escherichia coli K-12 MG1655
Source: RegulonDB 14.5
Location: 4287764-4294139, forward strand
Promoter sequences: the transcription start is the capital letter

Genes in order:
1. nrfA (b4070): cytochrome c552 nitrite reductase
2. nrfB (b4071): periplasmic nitrite reductase penta-heme c-type cytochrome
3. nrfC (b4072): putative menaquinol-cytochrome c reductase 4Fe-4S subunit
4. nrfD (b4073): putative menaquinol-cytochrome c reductase subunit NrfD
5. nrfE (b4074): putative cytochrome c-type biogenesis protein NrfE
6. nrfF (b4075): putative formate-dependent nitrite reductase complex subunit NrfF
7. nrfG (b4076): putative formate-dependent nitrite reductase complex subunit NrfG

Transcription units:
- nrfA, nrfB, nrfC, nrfD, nrfE, nrfF, nrfG, from promoter nrfAp (sigma70), start -93 from nrfA, sequence atgcacttacaattgattaaagacaacattcacagtgtggttatttgttacacataggggCgagcaatgtcatgacagtgt; activated by IHF, NarP-phosphorylated, NarL-phosphorylated, FlhDC, FNR; repressed by NsrR, IHF, Fis, NarL-phosphorylated. Unrated evidence, PMID 8057835, 16936015, 15978080, 23820558, 20472787, 19194530.

Operon: nrfABCDEFG
